Organism: Homo sapiens

Ligands in cell-cell communication lists:
- (-)-Morphine: listed by MetaLinksDB; metabolite binding; score 382
- 2-Arachidonyl Glycerol ether: listed by MetaLinksDB; metabolite binding; score 205
- Acetaldehyde: listed by MetaLinksDB; metabolite binding; score 322
- Adenosine: listed by MetaLinksDB; metabolite binding; score 237
- Alfentanil: listed by MetaLinksDB; metabolite binding; score 273
- Amitriptyline: listed by MetaLinksDB; metabolite binding; score 286
- Amoxapine: listed by MetaLinksDB; metabolite binding; score 214
- Amphetamine: listed by MetaLinksDB; metabolite binding; score 347
- Anandamide: listed by MetaLinksDB; metabolite binding; score 211
- Carvedilol: listed by MetaLinksDB; metabolite binding; score 274
- Chlorpromazine: listed by MetaLinksDB; metabolite binding; score 267
- Ciprofloxacin: listed by MetaLinksDB; metabolite binding; score 282
- Clenbuterol: listed by MetaLinksDB; metabolite binding; score 276
- Cyclohexylamine: listed by MetaLinksDB; metabolite binding; score 377
- D-Mannose: listed by MetaLinksDB; metabolite binding; score 322
- Desipramine: listed by MetaLinksDB; metabolite binding; score 280
- Dopamine: listed by MetaLinksDB; metabolite binding; score 274
- Glycine: listed by MetaLinksDB; metabolite binding; score 283
- Histamine: listed by MetaLinksDB; metabolite binding; score 374; metabolite activation
- Norepinephrine: listed by MetaLinksDB; metabolite binding; score 249
- Nortriptyline: listed by MetaLinksDB; metabolite binding; score 286
- Oxymetazoline: listed by MetaLinksDB; metabolite binding; score 270
- PA(16:0/16:0): listed by MetaLinksDB; metabolite binding; score 322
- PE(16:0/16:0): listed by MetaLinksDB; metabolite binding; score 322
- Palmitic acid: listed by MetaLinksDB; metabolite binding; score 467; metabolite activation
- Polyoxyethylene 40 monostearate: listed by MetaLinksDB; metabolite binding; score 287
- Prazosin: listed by MetaLinksDB; metabolite binding; score 366
- Prostaglandin E1: listed by MetaLinksDB; metabolite binding; score 271
- Prostaglandin E2: listed by MetaLinksDB; metabolite binding; score 309
- Retinal: listed by MetaLinksDB; metabolite binding; score 322
- Serotonin: listed by MetaLinksDB; metabolite binding; score 310
- Tamsulosin: listed by MetaLinksDB; metabolite binding; score 325
- Thioproperazine: listed by MetaLinksDB; metabolite binding; score 275
- Thymidine: listed by MetaLinksDB; metabolite binding; score 205
- Trazodone: listed by MetaLinksDB; metabolite binding; score 209
- Trehalose: listed by MetaLinksDB; metabolite binding; score 322
- Valsartan: listed by MetaLinksDB; metabolite binding; score 417; metabolite activation
- beta-Ionone: listed by MetaLinksDB; metabolite binding; score 322

Receptor: TAAR8
Protein name: Trace amine-associated receptor 8